iECIAI1_1343: Raffinose Metabolism
Organism: Escherichia coli IAI1
1 reaction and 1 gene.
The model file names no subsystems; reactions are grouped by the subsystem or pathway that their identifiers have in BiGG, VMH, KEGG or MetaCyc, so a group may be only a fragment of its pathway.

- H2O + Raffinose C18H32O16 -> D-Fructose + Melibiose C12H22O11 in the cytosol. Raffinose hydrolyzing enzyme (EC 3.2.1.26), encoded by cscA.